Biosynthesis of secondary metabolites (KEGG pathway; reactions matched in BKMS-react) (part 6 of 17)

- aspartate transaminase (EC 2.6.1.1) [Homo sapiens GOT1L1, GOT1, GOT2; Mus musculus Got1l1, Got1, Got2; Saccharomyces cerevisiae S288C AAT2, AAT1; Escherichia coli K-12 aspC; Arabidopsis thaliana ASP1, ASP2, ASP3, ASP4, ASP5, PAT; Bacillus subtilis subsp. subtilis str. 168 aspB, yhdR]; alanine transaminase (EC 2.6.1.2) [Homo sapiens GPT, GPT2; Mus musculus Gpt, Gpt2; Saccharomyces cerevisiae S288C ALT1; Escherichia coli K-12 alaA, alaC; Arabidopsis thaliana ALAAT1, ALAAT2, GGAT1, GGAT2]; 2-aminoadipate transaminase (EC 2.6.1.39) [Homo sapiens AADAT; Mus musculus Aadat; Saccharomyces cerevisiae S288C ARO8]; branched-chain-amino-acid transaminase (EC 2.6.1.42) [Homo sapiens BCAT1, BCAT2; Mus musculus Bcat1, Bcat2; Saccharomyces cerevisiae S288C BAT1, BAT2; Escherichia coli K-12 ilvE; Arabidopsis thaliana BCAT1, BCAT2, BCAT3, BCAT5, BCAT6; Bacillus subtilis subsp. subtilis str. 168 ilvE, ilvK]; tyrosine transaminase (EC 2.6.1.5) [Homo sapiens TAT; Mus musculus Tat; Arabidopsis thaliana ISS1, TAT]; aromatic-amino-acid transaminase (EC 2.6.1.57) [Saccharomyces cerevisiae S288C ARO8, ARO9; Escherichia coli K-12 tyrB]; leucine transaminase (EC 2.6.1.6); 2-aminohexanoate transaminase (EC 2.6.1.67); methionine transaminase (EC 2.6.1.88) [Escherichia coli K-12 ybdL; Arabidopsis thaliana BCAT3, BCAT4, ISS1]; histidinol-phosphate transaminase (EC 2.6.1.9) [Saccharomyces cerevisiae S288C HIS5; Escherichia coli K-12 hisC; Arabidopsis thaliana HISN6A, HISN6B; Bacillus subtilis subsp. subtilis str. 168 hisC]: L-leucine + 2-oxoglutarate = 4-methyl-2-oxopentanoate + L-glutamate
   note: natural substrates
   ids: KEGG R01090; MetaCyc BRANCHED-CHAINAMINOTRANSFERLEU-RXN; SABIO-RK 1352; BRENDA BR47691
- aspartate transaminase (EC 2.6.1.1) [Homo sapiens GOT1L1, GOT1, GOT2; Mus musculus Got1l1, Got1, Got2; Saccharomyces cerevisiae S288C AAT2, AAT1; Escherichia coli K-12 aspC; Arabidopsis thaliana ASP1, ASP2, ASP3, ASP4, ASP5, PAT; Bacillus subtilis subsp. subtilis str. 168 aspB, yhdR]; alanine transaminase (EC 2.6.1.2) [Homo sapiens GPT, GPT2; Mus musculus Gpt, Gpt2; Saccharomyces cerevisiae S288C ALT1; Escherichia coli K-12 alaA, alaC; Arabidopsis thaliana ALAAT1, ALAAT2, GGAT1, GGAT2]; diiodotyrosine transaminase (EC 2.6.1.24); tryptophan transaminase (EC 2.6.1.27) [Arabidopsis thaliana ISS1, TAA1, TAR1, TAR2]; 2-aminoadipate transaminase (EC 2.6.1.39) [Homo sapiens AADAT; Mus musculus Aadat; Saccharomyces cerevisiae S288C ARO8]; branched-chain-amino-acid transaminase (EC 2.6.1.42) [Homo sapiens BCAT1, BCAT2; Mus musculus Bcat1, Bcat2; Saccharomyces cerevisiae S288C BAT1, BAT2; Escherichia coli K-12 ilvE; Arabidopsis thaliana BCAT1, BCAT2, BCAT3, BCAT5, BCAT6; Bacillus subtilis subsp. subtilis str. 168 ilvE, ilvK]; dihydroxyphenylalanine transaminase (EC 2.6.1.49); tyrosine transaminase (EC 2.6.1.5) [Homo sapiens TAT; Mus musculus Tat; Arabidopsis thaliana ISS1, TAT]; aromatic-amino-acid transaminase (EC 2.6.1.57) [Saccharomyces cerevisiae S288C ARO8, ARO9; Escherichia coli K-12 tyrB]; kynurenine-oxoglutarate transaminase (EC 2.6.1.7) [Homo sapiens AADAT, GOT2, KYAT1, KYAT3; Mus musculus Aadat, Got2, Kyat1, Kyat3; Saccharomyces cerevisiae S288C ARO9, BNA3]; glutamate-prephenate aminotransferase (EC 2.6.1.79) [Arabidopsis thaliana PAT]; histidinol-phosphate transaminase (EC 2.6.1.9) [Saccharomyces cerevisiae S288C HIS5; Escherichia coli K-12 hisC; Arabidopsis thaliana HISN6A, HISN6B; Bacillus subtilis subsp. subtilis str. 168 hisC]: L-tyrosine + 2-oxoglutarate = 4-hydroxyphenylpyruvate + L-glutamate
   note: natural substrates
   ids: KEGG R00734; MetaCyc TYROSINE-AMINOTRANSFERASE-RXN; SABIO-RK 1097; BRENDA BR47696
- glutamine-scyllo-inositol transaminase (EC 2.6.1.50): L-glutamine + 2,4,6/3,5-pentahydroxycyclohexanone = 2-oxoglutaramate + 1-amino-1-deoxy-scyllo-inositol
   note: natural substrates
   ids: KEGG R02781; MetaCyc 2.6.1.50-RXN; BRENDA BR47697,BS356684
- phosphoserine transaminase (EC 2.6.1.52) [Homo sapiens PSAT1; Mus musculus Psat1; Saccharomyces cerevisiae S288C SER1; Escherichia coli K-12 serC; Arabidopsis thaliana PSAT1, PSAT2; Bacillus subtilis subsp. subtilis str. 168 serC]: O-phospho-L-serine + 2-oxoglutarate = 3-phosphooxypyruvate + L-glutamate
   note: natural substrates
   ids: KEGG R04173; MetaCyc PSERTRANSAM-RXN; SABIO-RK 3893; BRENDA BR47699
- 1D-1-guanidino-3-amino-1,3-dideoxy-scyllo-inositol transaminase (EC 2.6.1.56): 1D-1-guanidino-3-amino-1,3-dideoxy-scyllo-inositol + pyruvate = 1D-1-guanidino-1-deoxy-3-dehydro-scyllo-inositol + L-alanine
   note: natural substrates
   ids: KEGG R03502; MetaCyc 2.6.1.56-RXN; BRENDA BR47700
- alanine-oxo-acid transaminase (EC 2.6.1.12); branched-chain-amino-acid transaminase (EC 2.6.1.42) [Homo sapiens BCAT1, BCAT2; Mus musculus Bcat1, Bcat2; Saccharomyces cerevisiae S288C BAT1, BAT2; Escherichia coli K-12 ilvE; Arabidopsis thaliana BCAT1, BCAT2, BCAT3, BCAT5, BCAT6; Bacillus subtilis subsp. subtilis str. 168 ilvE, ilvK]; serine-pyruvate transaminase (EC 2.6.1.51) [Homo sapiens AGXT; Mus musculus Agxt; Arabidopsis thaliana AGT1]; valine-pyruvate transaminase (EC 2.6.1.66) [Escherichia coli K-12 avtA]: L-valine + pyruvate = 3-methyl-2-oxobutanoate + L-alanine
   note: natural substrates
   ids: KEGG R01215; MetaCyc VALINE-PYRUVATE-AMINOTRANSFER-RXN; BRENDA BR47703
- cephalosporin-C transaminase (EC 2.6.1.74): (7R)-7-(5-carboxy-5-oxopentanoyl)aminocephalosporinate + D-glutamate = cephalosporin C + 2-oxoglutarate
   note: natural substrates
   ids: KEGG R03063; MetaCyc CEPHALOSPORIN-C-TRANSAMINASE-RXN; BRENDA BR47708
- diacylglycerol kinase (ATP) (EC 2.7.1.107) [Homo sapiens AGK, DGKA, DGKB, DGKD, DGKE, DGKG, DGKH, DGKI, DGKK, DGKQ, DGKZ; Mus musculus Agk, Dgka, Dgkb, Dgkd, Dgke, Dgkg, Dgkh, Dgki, Dgkq, Dgkz; Escherichia coli K-12 dgkA; Arabidopsis thaliana DGK1, DGK2, DGK3, DGK4, DGK5, DGK6, DGK7; Bacillus subtilis subsp. subtilis str. 168 dagK]; ceramide kinase (EC 2.7.1.138) [Homo sapiens AGK, CERK; Mus musculus Agk, Cerk; Arabidopsis thaliana CERK]; acylglycerol kinase (EC 2.7.1.94) [Homo sapiens AGK; Mus musculus Agk]: ATP + 1,2-diacyl-sn-glycerol = ADP + 1,2-diacyl-sn-glycerol 3-phosphate
   note: natural substrates
   ids: KEGG R02240; MetaCyc DIACYLGLYKIN-RXN; SABIO-RK 2211; BRENDA BR47721
- 6-phosphofructo-2-kinase (EC 2.7.1.105) [Homo sapiens PFKFB1, PFKFB2, PFKFB3, PFKFB4; Mus musculus Pfkfb1, Pfkfb2, Pfkfb4; Saccharomyces cerevisiae S288C PFK26, PFK27, YLR345W; Arabidopsis thaliana FKFBP]; 6-phosphofructokinase (EC 2.7.1.11) [Homo sapiens PFKL, PFKM, PFKP; Mus musculus Pfkl, Pfkm, Pfkp; Saccharomyces cerevisiae S288C PFK1, PFK2; Escherichia coli K-12 pfkA, pfkB; Arabidopsis thaliana PFK1, PFK2, PFK3, PFK4, PFK5, PFK6, PFK7; Bacillus subtilis subsp. subtilis str. 168 pfkA]; tagatose-6-phosphate kinase (EC 2.7.1.144); ADP-specific phosphofructokinase (EC 2.7.1.146): ATP + beta-D-fructofuranose 6-phosphate = ADP + beta-D-fructofuranose 1,6-bisphosphate
   note: natural substrates
   ids: KEGG R00756,R04779; MetaCyc 6PFRUCTPHOS-RXN; SABIO-RK 1113,12923,2; BRENDA BR47724,BS357047
- gluconokinase (EC 2.7.1.12) [Homo sapiens IDNK; Mus musculus Idnk; Saccharomyces cerevisiae S288C YDR248C; Escherichia coli K-12 gntK, idnK; Arabidopsis thaliana At2g16790; Bacillus subtilis subsp. subtilis str. 168 gntK]: ATP + D-gluconate = ADP + 6-phospho-D-gluconate
   note: natural substrates
   ids: KEGG R01737; MetaCyc GLUCONOKIN-RXN; SABIO-RK 1845; BRENDA BR47733
- glucokinase (EC 2.7.1.2) [Saccharomyces cerevisiae S288C EMI2, GLK1; Escherichia coli K-12 glk; Bacillus subtilis subsp. subtilis str. 168 glcK]; fructokinase (EC 2.7.1.4) [Escherichia coli K-12 mak; Arabidopsis thaliana At2g31390, At1g06030, At1g06020, At3g59480, At4g10260, At1g66430, At5g51830, At1g50390; Bacillus subtilis subsp. subtilis str. 168 gmuE]; allose kinase (EC 2.7.1.55) [Escherichia coli K-12 alsK]; N-acetylglucosamine kinase (EC 2.7.1.59) [Homo sapiens NAGK; Mus musculus Nagk; Saccharomyces cerevisiae S288C NGK1; Escherichia coli K-12 nagK]; N-acylmannosamine kinase (EC 2.7.1.60) [Homo sapiens GNE, NAGK; Mus musculus Gne, Nagk; Escherichia coli K-12 nanK]; glucose-6-phosphatase (EC 3.1.3.9) [Homo sapiens G6PC1, G6PC2, G6PC3; Mus musculus G6pc1, G6pc2, G6pc3]; hexokinase (EC 2.7.1.1) [Homo sapiens HKDC1, HK1, HK2, HK3, GCK; Mus musculus Hkdc1, Hk1, Hk2, Hk3, Gck; Saccharomyces cerevisiae S288C HXK1, HXK2; Arabidopsis thaliana HXK1, HXK2, HXK3, At3g20040, At1g47840, At4g37840]: ATP + alpha-D-glucose = ADP + D-glucose 6-phosphate
   note: natural substrates
   ids: KEGG R00299; MetaCyc GLUCOKIN-RXN; SABIO-RK 6915,793,9175; BRENDA BR47759,BS452237
- CTP-dependent riboflavin kinase (EC 2.7.1.161); riboflavin kinase (EC 2.7.1.26) [Homo sapiens RFK; Mus musculus Rfk; Saccharomyces cerevisiae S288C FMN1; Escherichia coli K-12 ribF; Arabidopsis thaliana FHY; Bacillus subtilis subsp. subtilis str. 168 ribC, ribR]: ATP + riboflavin = ADP + FMN
   note: natural substrates
   ids: KEGG R00549; MetaCyc RIBOFLAVINKIN-RXN; SABIO-RK 277; BRENDA BR47765
- glycerate 2-kinase (EC 2.7.1.165) [Escherichia coli K-12 garK]; glycerate 3-kinase (EC 2.7.1.31) [Homo sapiens GLYCTK; Mus musculus Glyctk; Escherichia coli K-12 glxK; Arabidopsis thaliana GLYK; Bacillus subtilis subsp. subtilis str. 168 glxK]: ATP + D-glycerate = ADP + 3-phospho-D-glycerate
   note: natural substrates
   ids: KEGG R01514; MetaCyc GLY3KIN-RXN; SABIO-RK 428; BRENDA BR47771,BS370516,BS396474
- mevalonate kinase (EC 2.7.1.36) [Homo sapiens MVK; Mus musculus Mvk; Saccharomyces cerevisiae S288C ERG12; Arabidopsis thaliana At5g27450]: ATP + (R)-mevalonate = ADP + (R)-5-phosphomevalonate
   note: natural substrates
   ids: KEGG R02245; MetaCyc MEVALONATE-KINASE-RXN; SABIO-RK 2215; BRENDA BR47775
- homoserine kinase (EC 2.7.1.39) [Saccharomyces cerevisiae S288C THR1; Escherichia coli K-12 thrB; Arabidopsis thaliana HSK; Bacillus subtilis subsp. subtilis str. 168 thrB]: ATP + L-homoserine = ADP + O-phospho-L-homoserine
   note: natural substrates
   ids: KEGG R01771; MetaCyc HOMOSERKIN-RXN; SABIO-RK 1866; BRENDA BR47776
- ribokinase (EC 2.7.1.15) [Homo sapiens RBKS; Mus musculus Rbks; Saccharomyces cerevisiae S288C RBK1; Escherichia coli K-12 rbsK; Arabidopsis thaliana RBSK; Bacillus subtilis subsp. subtilis str. 168 ccrZ, rbsK]; glucokinase (EC 2.7.1.2) [Saccharomyces cerevisiae S288C EMI2, GLK1; Escherichia coli K-12 glk; Bacillus subtilis subsp. subtilis str. 168 glcK]; fructokinase (EC 2.7.1.4) [Escherichia coli K-12 mak; Arabidopsis thaliana At2g31390, At1g06030, At1g06020, At3g59480, At4g10260, At1g66430, At5g51830, At1g50390; Bacillus subtilis subsp. subtilis str. 168 gmuE]; hexokinase (EC 2.7.1.1) [Homo sapiens HKDC1, HK1, HK2, HK3, GCK; Mus musculus Hkdc1, Hk1, Hk2, Hk3, Gck; Saccharomyces cerevisiae S288C HXK1, HXK2; Arabidopsis thaliana HXK1, HXK2, HXK3, At3g20040, At1g47840, At4g37840]: ATP + D-fructose = ADP + D-fructose 6-phosphate
   note: natural substrates
   ids: KEGG R00760,R00867,R03920; MetaCyc FRUCTOKINASE-RXN; SABIO-RK 1116,8091; BRENDA BR47777
- pyruvate kinase (EC 2.7.1.40) [Homo sapiens PKM, PKLR; Mus musculus Pkm, Pklr; Saccharomyces cerevisiae S288C CDC19, PYK2; Escherichia coli K-12 pykF, pykA; Arabidopsis thaliana At4g26390, PKP1, PKP2, PKP3, PKP4; Bacillus subtilis subsp. subtilis str. 168 pyk]: ATP + pyruvate = ADP + phosphoenolpyruvate
   note: natural substrates
   ids: KEGG R00200; MetaCyc PEPDEPHOS-RXN; SABIO-RK 9; BRENDA BR47778
- shikimate kinase (EC 2.7.1.71) [Saccharomyces cerevisiae S288C ARO1; Escherichia coli K-12 aroK, aroL; Arabidopsis thaliana SK1, SK2; Bacillus subtilis subsp. subtilis str. 168 aroK]: ATP + shikimate = ADP + 3-phosphoshikimate
   note: natural substrates
   ids: KEGG R02412; MetaCyc SHIKIMATE-KINASE-RXN; SABIO-RK 2350; BRENDA BR47798
- streptomycin 6-kinase (EC 2.7.1.72): ATP + streptomycin = ADP + streptomycin 6-phosphate
   note: natural substrates
   ids: KEGG R02225; MetaCyc STREPTOMYCIN-6-KINASE-RXN; BRENDA BR47799
- diphosphate-fructose-6-phosphate 1-phosphotransferase (EC 2.7.1.90) [Arabidopsis thaliana PFP-BETA1, PFP-BETA2]: diphosphate + D-fructose 6-phosphate = phosphate + D-fructose 1,6-bisphosphate
   note: natural substrates
   ids: KEGG R00764,R02073; MetaCyc 2.7.1.90-RXN; SABIO-RK 1119,14403,32; BRENDA BR47815
- glutamate 5-kinase (EC 2.7.2.11) [Homo sapiens ALDH18A1; Mus musculus Aldh18a1; Saccharomyces cerevisiae S288C PRO1; Escherichia coli K-12 proB; Arabidopsis thaliana P5CSA, P5CSB; Bacillus subtilis subsp. subtilis str. 168 proB, proJ]: ATP + L-glutamate = ADP + L-glutamate 5-phosphate
   note: natural substrates
   ids: KEGG R00239; MetaCyc GLUTKIN-RXN; SABIO-RK 752; BRENDA BR47821
- phosphoglycerate kinase (GTP) (EC 2.7.2.10); phosphoglycerate kinase (EC 2.7.2.3) [Homo sapiens PGK1, PGK2; Mus musculus Pgk1, Pgk2; Saccharomyces cerevisiae S288C PGK1; Escherichia coli K-12 pgk; Arabidopsis thaliana PGK1, At1g56190, PGK3; Bacillus subtilis subsp. subtilis str. 168 pgk]: ATP + 3-phospho-D-glycerate = ADP + 3-phospho-D-glyceroyl phosphate
   note: natural substrates
   ids: KEGG R01512; MetaCyc PHOSGLYPHOS-RXN; SABIO-RK 6,7644; BRENDA BR47826,BS422744
- aspartate kinase (EC 2.7.2.4) [Saccharomyces cerevisiae S288C HOM3; Escherichia coli K-12 thrA, metL, lysC; Arabidopsis thaliana AK1, AK2, AK3, AKHSDH1, AKHSDH2; Bacillus subtilis subsp. subtilis str. 168 dapG, lysC, yclM]: ATP + L-aspartate = ADP + 4-phospho-L-aspartate
   note: natural substrates
   ids: KEGG R00480; MetaCyc ASPARTATEKIN-RXN; SABIO-RK 912; BRENDA BR47827
- acetylglutamate kinase (EC 2.7.2.8) [Saccharomyces cerevisiae S288C ARG5,6; Escherichia coli K-12 argB; Arabidopsis thaliana NAGK; Bacillus subtilis subsp. subtilis str. 168 argB]: ATP + N-acetyl-L-glutamate = ADP + N-acetyl-L-glutamyl 5-phosphate
   note: natural substrates
   ids: KEGG R02649; MetaCyc ACETYLGLUTKIN-RXN; SABIO-RK 2545; BRENDA BR47830
- nucleoside-triphosphate-adenylate kinase (EC 2.7.4.10) [Homo sapiens AK3; Mus musculus Ak3; Saccharomyces cerevisiae S288C ADK2]: nucleoside triphosphate + AMP = nucleoside diphosphate + ADP
   note: general reaction; natural substrates, nucleotide
   ids: KEGG R00333; MetaCyc 2.7.4.10-RXN; BRENDA BR47841
- adenosine kinase (EC 2.7.1.20) [Homo sapiens ADK; Mus musculus Adk; Saccharomyces cerevisiae S288C ADO1; Arabidopsis thaliana ADK1, ADK2]; nucleoside-triphosphate-adenylate kinase (EC 2.7.4.10) [Homo sapiens AK3; Mus musculus Ak3; Saccharomyces cerevisiae S288C ADK2]; (deoxy)adenylate kinase (EC 2.7.4.11); UMP/CMP kinase (EC 2.7.4.14) [Homo sapiens CMPK2, CMPK1; Mus musculus Cmpk2, Cmpk1; Saccharomyces cerevisiae S288C URA6; Arabidopsis thaliana UMK1, UMK2, UMK3]; adenylate kinase (EC 2.7.4.3) [Homo sapiens AK1, AK2, AK5, AK6, AK7, AK8; Mus musculus Ak1, Ak2, Ak5, Ak6, Ak7, Ak8; Saccharomyces cerevisiae S288C ADK1, FAP7; Escherichia coli K-12 adk; Arabidopsis thaliana ADK, At5g47840, ADK2, ADK1, At5g35170, At2g39270, AAK6, At3g01820; Bacillus subtilis subsp. subtilis str. 168 adk]; [5-(aminomethyl)furan-3-yl]methyl phosphate kinase (EC 2.7.4.31); nucleoside-phosphate kinase (EC 2.7.4.4) [Homo sapiens AK1, AK4, AK9; Mus musculus Ak1, Ak4, Ak9]; guanylate kinase (EC 2.7.4.8) [Homo sapiens GUK1; Mus musculus Guk1; Saccharomyces cerevisiae S288C GUK1; Escherichia coli K-12 gmk; Arabidopsis thaliana GK-1, GK-2, GK3; Bacillus subtilis subsp. subtilis str. 168 gmk]; dTMP kinase (EC 2.7.4.9) [Homo sapiens DTYMK; Mus musculus Dtymk; Saccharomyces cerevisiae S288C CDC8; Escherichia coli K-12 tmk; Arabidopsis thaliana ZEU1; Bacillus subtilis subsp. subtilis str. 168 tmk]; firefly luciferase (EC 1.13.12.7): ATP + AMP = 2 ADP
   note: natural substrates
   ids: KEGG R00127; MetaCyc ADENYL-KIN-RXN; SABIO-RK 82; BRENDA BR47850
- nucleoside-diphosphate kinase (EC 2.7.4.6) [Homo sapiens CMPK2, AK1, AK4, AK5, AK7, AK8, AK9, CMPK1, NME6, NME1, NME2, NME3; Mus musculus Cmpk2, Ak1, Ak4, Ak5, Ak7, Ak8, Ak9, Cmpk1, Nme6, Nme1, Nme2, Nme3; Saccharomyces cerevisiae S288C YNK1; Escherichia coli K-12 ndk; Arabidopsis thaliana NDK1, NDPK2, NDPK3, NDK4, At1g17410; Bacillus subtilis subsp. subtilis str. 168 ndk]: ATP + nucleoside diphosphate = ADP + nucleoside triphosphate
   note: general reaction; natural substrates, nucleotide
   ids: KEGG R00331; MetaCyc NUCLEOSIDE-DIP-KIN-RXN; BRENDA BR47852
- ribose-phosphate diphosphokinase (EC 2.7.6.1) [Homo sapiens PRPS1, PRPS2, PRPS1L1; Mus musculus Prps1, Prps2; Saccharomyces cerevisiae S288C PRS1, PRS2, PRS3, PRS4, PRS5; Escherichia coli K-12 prs; Arabidopsis thaliana PRS1, PRS2, PRS3, PRS4, PRS5; Bacillus subtilis subsp. subtilis str. 168 prs]: ATP + D-ribose 5-phosphate = AMP + 5-phospho-alpha-D-ribose 1-diphosphate
   note: natural substrates
   ids: KEGG R01049; MetaCyc PRPPSYN-RXN; BRENDA BR47854
- mannose-1-phosphate guanylyltransferase (EC 2.7.7.13) [Homo sapiens GMPPB; Mus musculus Gmppb; Saccharomyces cerevisiae S288C PSA1; Escherichia coli K-12 manC; Arabidopsis thaliana CYT1, At3g55590, At4g30570]; glucose-1-phosphate thymidylyltransferase (EC 2.7.7.24) [Escherichia coli K-12 rfbA, rffH; Bacillus subtilis subsp. subtilis str. 168 rmlA]; nucleoside-triphosphate-aldose-1-phosphate nucleotidyltransferase (EC 2.7.7.28); fucose-1-phosphate guanylyltransferase (EC 2.7.7.30) [Homo sapiens FPGT; Mus musculus Fpgt; Arabidopsis thaliana FKGP]; glucose-1-phosphate guanylyltransferase (EC 2.7.7.34); D-glycero-alpha-D-manno-heptose 1-phosphate guanylyltransferase (EC 2.7.7.71): GTP + alpha-D-mannose 1-phosphate = diphosphate + GDP-mannose
   note: natural substrates
   ids: KEGG R00885; MetaCyc 2.7.7.13-RXN; SABIO-RK 15252,587,8539; BRENDA BR47862,BS358533
- FAD synthase (EC 2.7.7.2) [Homo sapiens FLAD1; Mus musculus Flad1; Saccharomyces cerevisiae S288C FAD1; Escherichia coli K-12 ribF; Arabidopsis thaliana FADS1, RIBF1, RIBF2; Bacillus subtilis subsp. subtilis str. 168 ribC]: ATP + FMN = diphosphate + FAD
   note: natural substrates
   ids: KEGG R00161; MetaCyc FADSYN-RXN; SABIO-RK 390; BRENDA BR47867
- glucose-1-phosphate thymidylyltransferase (EC 2.7.7.24) [Escherichia coli K-12 rfbA, rffH; Bacillus subtilis subsp. subtilis str. 168 rmlA]; UTP-monosaccharide-1-phosphate uridylyltransferase (EC 2.7.7.64) [Arabidopsis thaliana USP]; UTP-glucose-1-phosphate uridylyltransferase (EC 2.7.7.9) [Homo sapiens UGP2; Mus musculus Ugp2; Saccharomyces cerevisiae S288C UGP1, YHL012W; Escherichia coli K-12 galF, galU; Arabidopsis thaliana GLCNAC1PUT2, UGP1, UGP2, UGP3; Bacillus subtilis subsp. subtilis str. 168 gtaB, yngB, ytdA]: dTTP + alpha-D-glucose 1-phosphate = diphosphate + dTDP-alpha-D-glucose
   note: natural substrates
   ids: KEGG R02328; MetaCyc DTDPGLUCOSEPP-RXN; SABIO-RK 2281,8935; BRENDA BR47871,BS426212
- glucose-1-phosphate thymidylyltransferase (EC 2.7.7.24) [Escherichia coli K-12 rfbA, rffH; Bacillus subtilis subsp. subtilis str. 168 rmlA]; glucose-1-phosphate adenylyltransferase (EC 2.7.7.27) [Escherichia coli K-12 glgC; Arabidopsis thaliana ADG2, APL2, APL3, At2g21590, APS1; Bacillus subtilis subsp. subtilis str. 168 glgC]; UTP-glucose-1-phosphate uridylyltransferase (EC 2.7.7.9) [Homo sapiens UGP2; Mus musculus Ugp2; Saccharomyces cerevisiae S288C UGP1, YHL012W; Escherichia coli K-12 galF, galU; Arabidopsis thaliana GLCNAC1PUT2, UGP1, UGP2, UGP3; Bacillus subtilis subsp. subtilis str. 168 gtaB, yngB, ytdA]: ATP + alpha-D-glucose 1-phosphate = diphosphate + ADP-alpha-D-glucose
   note: natural substrates
   ids: KEGG R00948; MetaCyc GLUC1PADENYLTRANS-RXN; SABIO-RK 1262,9396; BRENDA BR47873
- sulfate adenylyltransferase (EC 2.7.7.4) [Homo sapiens PAPSS1, PAPSS2; Mus musculus Papss1, Papss2; Saccharomyces cerevisiae S288C MET3; Escherichia coli K-12 cysD, cysN; Arabidopsis thaliana APS1, APS2, APS3, APS4; Bacillus subtilis subsp. subtilis str. 168 sat, yitA]: ATP + sulfate = diphosphate + adenylyl sulfate
   note: natural substrates
   ids: KEGG R00529; MetaCyc SULFATE-ADENYLYLTRANS-RXN; SABIO-RK 947; BRENDA BR47884
- phosphatidate cytidylyltransferase (EC 2.7.7.41) [Homo sapiens CDS1, CDS2, TAMM41; Mus musculus Cds1, Cds2, Tamm41; Saccharomyces cerevisiae S288C CDS1, TAM41; Escherichia coli K-12 cdsA, ynbB; Arabidopsis thaliana CDS1, CDS2, CDS3, CDS4, CDS5; Bacillus subtilis subsp. subtilis str. 168 cdsA]: CTP + phosphatidate = diphosphate + CDP-diacylglycerol
   note: natural substrates
   ids: KEGG R01799; MetaCyc CDPDIGLYSYN-RXN; SABIO-RK 336; BRENDA BR47885
- UDP-N-acetylglucosamine diphosphorylase (EC 2.7.7.23) [Homo sapiens UAP1; Mus musculus Uap1; Saccharomyces cerevisiae S288C QRI1; Escherichia coli K-12 glmU; Arabidopsis thaliana GLCNAC1PUT1, GLCNAC1PUT2; Bacillus subtilis subsp. subtilis str. 168 glmU]; glucose-1-phosphate thymidylyltransferase (EC 2.7.7.24) [Escherichia coli K-12 rfbA, rffH; Bacillus subtilis subsp. subtilis str. 168 rmlA]; nucleoside-triphosphate-aldose-1-phosphate nucleotidyltransferase (EC 2.7.7.28); glucose-1-phosphate cytidylyltransferase (EC 2.7.7.33) [Bacillus subtilis subsp. subtilis str. 168 yfnH]; glucuronate-1-phosphate uridylyltransferase (EC 2.7.7.44); UTP-monosaccharide-1-phosphate uridylyltransferase (EC 2.7.7.64) [Arabidopsis thaliana USP]; UDP-N-acetylgalactosamine diphosphorylase (EC 2.7.7.83) [Homo sapiens UAP1; Mus musculus Uap1; Arabidopsis thaliana GLCNAC1PUT1, GLCNAC1PUT2]; UTP-glucose-1-phosphate uridylyltransferase (EC 2.7.7.9) [Homo sapiens UGP2; Mus musculus Ugp2; Saccharomyces cerevisiae S288C UGP1, YHL012W; Escherichia coli K-12 galF, galU; Arabidopsis thaliana GLCNAC1PUT2, UGP1, UGP2, UGP3; Bacillus subtilis subsp. subtilis str. 168 gtaB, yngB, ytdA]: UTP + alpha-D-glucose 1-phosphate = diphosphate + UDP-glucose
   note: UDP-sugar pyrophosphorylase; natural substrates
   ids: KEGG R00289,R08845; MetaCyc GLUC1PURIDYLTRANS-RXN; SABIO-RK 68,8973; BRENDA BR47905,BR48768,BS383404
- carboxyvinyl-carboxyphosphonate phosphorylmutase (EC 2.7.8.23) [Arabidopsis thaliana At1g77060]: 1-carboxyvinyl carboxyphosphonate = 3-(hydroxyphosphinoyl)pyruvate + CO2
   note: two-step reaction (see R08868+R08869); natural substrates
   ids: KEGG R05165; MetaCyc 2.7.8.23-RXN; BRENDA BR47910
- archaetidylserine synthase (EC 2.7.8.38); CDP-diacylglycerol-serine O-phosphatidyltransferase (EC 2.7.8.8) [Saccharomyces cerevisiae S288C CHO1; Escherichia coli K-12 pssA; Bacillus subtilis subsp. subtilis str. 168 pssA]: CDP-diacylglycerol + L-serine = CMP + (3-sn-phosphatidyl)-L-serine
   note: natural substrates, generic
   ids: KEGG R01800; MetaCyc PHOSPHASERSYN-RXN; BRENDA BR47912
- aristolochene synthase (EC 4.2.3.9): (2E,6E)-farnesyl diphosphate = aristolochene + diphosphate
   note: natural substrates
   ids: KEGG R02307; MetaCyc ARISTOLOCHENE-SYNTHASE-RXN; SABIO-RK 2268; BRENDA BR47977
- magnesium chelatase (EC 6.6.1.1) [Arabidopsis thaliana CHLD, CHLH, CHLI1, CHLI2]: ATP + protoporphyrin IX + Mg2+ + H2O = ADP + phosphate + Mg-protoporphyrin IX + 2 H+
   note: natural substrates
   ids: KEGG R03877; MetaCyc RXN1F-20; SABIO-RK 3625; BRENDA BR47981
- precorrin-2 dehydrogenase (EC 1.3.1.76) [Saccharomyces cerevisiae S288C MET8; Escherichia coli K-12 cysG; Bacillus subtilis subsp. subtilis str. 168 sirC]: precorrin-2 + NAD+ = sirohydrochlorin + NADH + H+
   note: multifunctional enzyme: siroheme synthase: precorrin-2 dehydrogenase (R03194+R03947+R02864)   following after R03194, subsequently R02864; natural substrates
   ids: KEGG R03947; MetaCyc DIMETHUROPORDEHYDROG-RXN; BRENDA BR47985
- ethanolaminephosphotransferase (EC 2.7.8.1) [Homo sapiens CEPT1, SELENOI; Mus musculus Cept1, Selenoi; Saccharomyces cerevisiae S288C EPT1; Arabidopsis thaliana AAPT1, AAPT2]; diacylglycerol cholinephosphotransferase (EC 2.7.8.2) [Homo sapiens CEPT1, CHPT1; Mus musculus Cept1, Chpt1; Saccharomyces cerevisiae S288C CPT1, EPT1; Arabidopsis thaliana AAPT1, AAPT2]: CDP-ethanolamine + 1,2-diacyl-sn-glycerol = CMP + a phosphatidylethanolamine
   note: natural substrates
   ids: KEGG R02057; MetaCyc ETHANOLAMINEPHOSPHOTRANSFERASE-RXN; SABIO-RK 2074; BRENDA BR47990
- sirohydrochlorin cobaltochelatase (EC 4.99.1.3); sirohydrochlorin ferrochelatase (EC 4.99.1.4) [Saccharomyces cerevisiae S288C MET8; Escherichia coli K-12 cysG; Arabidopsis thaliana SIRB; Bacillus subtilis subsp. subtilis str. 168 sirB]; precorrin-2 dehydrogenase (EC 1.3.1.76) [Saccharomyces cerevisiae S288C MET8; Escherichia coli K-12 cysG; Bacillus subtilis subsp. subtilis str. 168 sirC]: siroheme + 2 H+ = sirohydrochlorin + Fe2+
   note: multifunctional enzyme: siroheme synthase: sirohydrochlorin ferrochelatase (R03194+R03947+R02864)   following after R03947; natural substrates
   ids: KEGG R02864; MetaCyc SIROHEME-FERROCHELAT-RXN; BRENDA BR48009
- dihydrobenzophenanthridine oxidase (EC 1.5.3.12): dihydromacarpine + O2 + H+ = macarpine + H2O2
   note: natural substrates
   ids: KEGG R04768; MetaCyc RXN-8183; BRENDA BR48017
- hydroxycyclohexanecarboxylate dehydrogenase (EC 1.1.1.166); quinate/shikimate dehydrogenase (NAD+) (EC 1.1.1.24); shikimate dehydrogenase (NADP+) (EC 1.1.1.25) [Saccharomyces cerevisiae S288C ARO1; Escherichia coli K-12 aroE; Arabidopsis thaliana EMB3004; Bacillus subtilis subsp. subtilis str. 168 aroE]; quinate/shikimate dehydrogenase [NAD(P)+] (EC 1.1.1.282) [Escherichia coli K-12 ydiB]: shikimate + NAD+ = 3-dehydroshikimate + NADH + H+
   note: natural substrates
   ids: KEGG R06847; MetaCyc RXN-11174_WOP,RXN-20484; SABIO-RK 12026,6422; BRENDA BR48020_WOP,BS394992
- isocitrate-homoisocitrate dehydrogenase (EC 1.1.1.286); isocitrate dehydrogenase (NADP+) (EC 1.1.1.42) [Homo sapiens IDH1, IDH2; Mus musculus Idh1, Idh2; Saccharomyces cerevisiae S288C IDP2, IDP3, IDP1; Escherichia coli K-12 icd; Arabidopsis thaliana CICDH, At5g14590, ICDH; Bacillus subtilis subsp. subtilis str. 168 icd]; homoisocitrate dehydrogenase (EC 1.1.1.87) [Saccharomyces cerevisiae S288C LYS12]: (1R,2S)-1-hydroxybutane-1,2,4-tricarboxylate + NAD+ = 2-oxoadipate + CO2 + NADH + H+
   note: two-step reaction (see R04862+R01936), reversible; natural substrates
   ids: KEGG R01934; MetaCyc RXN-7970; SABIO-RK 1988; BRENDA BR48021
- aureusidin synthase (EC 1.21.3.6): 2',4,4',6'-tetrahydroxychalcone 4'-O-beta-D-glucoside + O2 = aureusidin 6-O-beta-D-glucoside + H2O
   note: natural substrates
   ids: KEGG R08008; MetaCyc RXN-8454; BRENDA BR48037
- aureusidin synthase (EC 1.21.3.6): 2 2',3,4,4',6'-Peptahydroxychalcone 4'-O-glucoside + Oxygen <=> 2 Aureusidin 6-O-glucoside + 2 H2O
   note: natural substrates
   ids: KEGG R08010; MetaCyc RXN-3102; BRENDA BR48038
- acetylornithine transaminase (EC 2.6.1.11) [Saccharomyces cerevisiae S288C ARG8; Escherichia coli K-12 argD; Arabidopsis thaliana WIN1; Bacillus subtilis subsp. subtilis str. 168 argD]; ornithine aminotransferase (EC 2.6.1.13) [Homo sapiens OAT; Mus musculus Oat; Saccharomyces cerevisiae S288C CAR2; Arabidopsis thaliana DELTA-OAT; Bacillus subtilis subsp. subtilis str. 168 rocD]: N2-acetyl-L-ornithine + 2-oxoglutarate = N-acetyl-L-glutamate 5-semialdehyde + L-glutamate
   note: natural substrates
   ids: KEGG R02283; MetaCyc ACETYLORNTRANSAM-RXN; SABIO-RK 2248; BRENDA BR48055
- phosphomevalonate kinase (EC 2.7.4.2) [Homo sapiens PMVK; Mus musculus Pmvk; Saccharomyces cerevisiae S288C ERG8; Arabidopsis thaliana PMK]: ATP + (R)-5-phosphomevalonate = ADP + (R)-5-diphosphomevalonate
   note: natural substrates
   ids: KEGG R03245; MetaCyc PHOSPHOMEVALONATE-KINASE-RXN; SABIO-RK 3066; BRENDA BR48074
- pyruvate kinase (EC 2.7.1.40) [Homo sapiens PKM, PKLR; Mus musculus Pkm, Pklr; Saccharomyces cerevisiae S288C CDC19, PYK2; Escherichia coli K-12 pykF, pykA; Arabidopsis thaliana At4g26390, PKP1, PKP2, PKP3, PKP4; Bacillus subtilis subsp. subtilis str. 168 pyk]; pyruvate, water dikinase (EC 2.7.9.2) [Escherichia coli K-12 ppsA]: ATP + pyruvate + H2O = AMP + phosphoenolpyruvate + phosphate
   note: multi-step reaction; natural substrates, multi-step reaction
   ids: KEGG R00199; MetaCyc PEPSYNTH-RXN; SABIO-RK 148; BRENDA BR48097
- jasmonate O-methyltransferase (EC 2.1.1.141) [Arabidopsis thaliana JMT]; salicylate 1-O-methyltransferase (EC 2.1.1.274) [Arabidopsis thaliana BSMT1]; 4-methoxybenzoic acid carboxyl methyltransferase (EC 2.1.1.B126): S-adenosyl-L-methionine + jasmonate = S-adenosyl-L-homocysteine + methyl jasmonate
   note: natural substrates
   ids: KEGG R05759; MetaCyc RXN-10768; SABIO-RK 5352; BRENDA BR48123
- amygdalin beta-glucosidase (EC 3.2.1.117); beta-glucosidase (EC 3.2.1.21) [Homo sapiens GBA3; Escherichia coli K-12 bglX; Arabidopsis thaliana BGLU1, BGLU2, BGLU3, BGLU4, BGLU5, BGLU6, BGLU7, BGLU8, BGLU9, BGLU10, BGLU11, BGLU12]: (R)-amygdalin + H2O = (R)-prunasin + D-glucose
   note: natural substrates
   ids: KEGG R02985; MetaCyc AMYGDALIN-BETA-GLUCOSIDASE-RXN; SABIO-RK 2837; BRENDA BR48182
- raucaffricine beta-glucosidase (EC 3.2.1.125): raucaffricine + H2O = D-glucose + vomilenine
   note: natural substrates
   ids: KEGG R03703; MetaCyc RAUCAFFRICINE-BETA-GLUCOSIDASE-RXN; BRENDA BR48190
- cyanoalanine nitrilase (EC 3.5.5.4) [Arabidopsis thaliana NIT4]: 3-cyano-L-alanine + 2 H2O = L-aspartate + NH3
   note: natural substrates
   ids: KEGG R00486; MetaCyc 3.5.5.4-RXN; SABIO-RK 918; BRENDA BR48303
- prephenate dehydratase (EC 4.2.1.51) [Saccharomyces cerevisiae S288C PHA2; Escherichia coli K-12 pheA; Arabidopsis thaliana ADT1, ADT2, ADT6; Bacillus subtilis subsp. subtilis str. 168 pheA]; arogenate dehydratase (EC 4.2.1.91) [Arabidopsis thaliana ADT1, ADT2, ADT3, ADT4, ADT5, ADT6]: L-arogenate = L-phenylalanine + H2O + CO2
   note: natural substrates
   ids: KEGG R00691; MetaCyc CARBOXYCYCLOHEXADIENYL-DEHYDRATASE-RXN; SABIO-RK 1071; BRENDA BR48340
- hydroperoxide dehydratase (EC 4.2.1.92) [Arabidopsis thaliana CYP74A]: (9Z,11E,15Z)-(13S)-hydroperoxyoctadeca-9,11,15-trienoate = (9Z,15Z)-(13S)-12,13-epoxyoctadeca-9,11,15-trienoate + H2O
   note: natural substrates
   ids: KEGG R07863; MetaCyc RXN1F-19; BRENDA BR48341,BS363380
- (-)-endo-fenchol synthase (EC 4.2.3.10): geranyl diphosphate + H2O = (-)-endo-fenchol + diphosphate
   note: natural substrates
   ids: KEGG R02004; MetaCyc 4.2.3.10-RXN; BRENDA BR48348,BS430215
- sabinene-hydrate synthase (EC 4.2.3.11): geranyl diphosphate + H2O = sabinene hydrate + diphosphate
   note: natural substrates
   ids: KEGG R02006; MetaCyc 4.2.3.11-RXN; BRENDA BR48349
- (+)-delta-cadinene synthase (EC 4.2.3.13); (-)-delta-cadinene synthase (EC 4.2.3.97): (2E,6E)-farnesyl diphosphate = (+)-delta-cadinene + diphosphate
   note: natural substrates
   ids: KEGG R02311; MetaCyc 4.6.1.11-RXN,RXN-12832; BRENDA BR48351,BR49934
- vetispiradiene synthase (EC 4.2.3.21): (2E,6E)-farnesyl diphosphate = vetispiradiene + diphosphate
   note: natural substrates
   ids: KEGG R06523; MetaCyc RXN-4823; BRENDA BR48352
- pentalenene synthase (EC 4.2.3.7): (2E,6E)-farnesyl diphosphate = pentalenene + diphosphate
   note: natural substrates
   ids: KEGG R02305; MetaCyc PENTALENENE-SYNTHASE-RXN; BRENDA BR48354
- casbene synthase (EC 4.2.3.8): geranylgeranyl diphosphate = casbene + diphosphate
   note: natural substrates
   ids: KEGG R02064; MetaCyc CASBENE-SYNTHASE-RXN; BRENDA BR48355
- strictosidine synthase (EC 4.3.3.2): 3-alpha(S)-strictosidine + H2O = tryptamine + secologanin
   note: natural substrates
   ids: KEGG R03738; MetaCyc STRICTOSIDINE-SYNTHASE-RXN; BRENDA BR48360
- phosphoenolpyruvate mutase (EC 5.4.2.9): phosphoenolpyruvate = 3-phosphonopyruvate
   note: natural substrates
   ids: KEGG R00661; MetaCyc PHOSPHOENOLPYRUVATE-MUTASE-RXN; BRENDA BR48374
- phosphoribosylanthranilate isomerase (EC 5.3.1.24) [Saccharomyces cerevisiae S288C TRP1; Escherichia coli K-12 trpC; Arabidopsis thaliana PAI1, PAI2, PAI3; Bacillus subtilis subsp. subtilis str. 168 trpF]: N-(5-phospho-beta-D-ribosyl)anthranilate = 1-(2-carboxyphenylamino)-1-deoxy-D-ribulose 5-phosphate
   note: natural substrates
   ids: KEGG R03509; MetaCyc PRAISOM-RXN; SABIO-RK 15372; BRENDA BR48377
- medium-chain acyl-CoA ligase (EC 6.2.1.2) [Homo sapiens ACSM2A, ACSM2B, ACSF2, ACSL3, ACSL6, ACSM1, ACSM3, ACSM4, ACSM5, ACSM6; Mus musculus Acsf2, Acsl3, Acsl6, Acsm1, Acsm2, Acsm3, Acsm4, Acsm5; Arabidopsis thaliana AAE11, AAE7]; benzoate-CoA ligase (EC 6.2.1.25) [Homo sapiens ACSM2A, ACSM2B, ACSM1; Mus musculus Acsm1, Acsm2; Arabidopsis thaliana AAE20]; anthranilate-CoA ligase (EC 6.2.1.32): ATP + anthranilate + CoA = AMP + diphosphate + anthraniloyl-CoA
   note: natural substrates
   ids: KEGG R00982; MetaCyc AMINOBENZCOALIG-RXN; BRENDA BR48384
- O-succinylbenzoate-CoA ligase (EC 6.2.1.26) [Escherichia coli K-12 menE; Arabidopsis thaliana AAE14; Bacillus subtilis subsp. subtilis str. 168 menE]: ATP + 2-succinylbenzoate + CoA = AMP + diphosphate + 4-(2-carboxyphenyl)-4-oxobutanoyl-CoA
   note: natural substrates
   ids: KEGG R04030; MetaCyc O-SUCCINYLBENZOATE-COA-LIG-RXN; BRENDA BR48386,BS363640
- CDP-2,3-bis-(O-geranylgeranyl)-sn-glycerol synthase (EC 2.7.7.67): CTP + 2,3-bis-(O-geranylgeranyl)-sn-glycerol 1-phosphate = diphosphate + CDP-2,3-bis-(O-geranylgeranyl)-sn-glycerol
   note: natural substrates
   ids: KEGG R08966; MetaCyc RXN-9995; BRENDA BR48395,BS430074
- o-succinylbenzoate synthase (EC 4.2.1.113) [Escherichia coli K-12 menC; Arabidopsis thaliana PHYLLO; Bacillus subtilis subsp. subtilis str. 168 menC]: (1R,6R)-6-hydroxy-2-succinylcyclohexa-2,4-diene-1-carboxylate = 2-succinylbenzoate + H2O
   note: natural substrates
   ids: KEGG R04031; MetaCyc O-SUCCINYLBENZOATE-COA-SYN-RXN; SABIO-RK 3766; BRENDA BR48469,BS368326
- no enzyme assigned; presqualene diphosphate synthase (EC 2.5.1.103); squalene synthase (EC 2.5.1.21) [Homo sapiens FDFT1; Mus musculus Fdft1; Saccharomyces cerevisiae S288C ERG9; Arabidopsis thaliana SQS1]; Botryococcus squalene synthase (EC 1.3.1.96); botryococcene synthase (EC 1.3.1.97): presqualene diphosphate + NADPH + H+ = squalene + diphosphate + NADP+
   note: second step of two-step reaction (R06223, R00702+R02872)   following after R00702; This reaction is part of the overall reaction (see |FRAME:RXN-13162| catalyzed by squalene synthase which occurs in two steps:  1) |FRAME:RXN-12263|  2) presqualene diphosphate + NADPH = squalene + diphosphate + NADP (this reaction); natural substrates
   ids: KEGG R02872; MetaCyc RXN-13724,RXN66-281; BRENDA BR48481
- 15-cis-phytoene synthase (EC 2.5.1.32) [Arabidopsis thaliana PSY1]; no enzyme assigned: prephytoene diphosphate = 15-cis-phytoene + diphosphate
   note: a part of multi-step reaction (see R10177, R02065+R04218); see R07916; natural substrates
   ids: KEGG R04218,R07270; MetaCyc RXNARA-8002; SABIO-RK 8599; BRENDA BR48482,BS354739
- senecionine N-oxygenase (EC 1.14.13.101): senecionine + NADPH + H+ + O2 = senecionine N-oxide + NADP+ + H2O
   note: natural substrates
   ids: KEGG R07373; MetaCyc 1.14.13.101-RXN; BRENDA BR48483
- prephenate dehydrogenase (NADP+) (EC 1.3.1.13) [Saccharomyces cerevisiae S288C TYR1]; arogenate dehydrogenase (EC 1.3.1.43); arogenate dehydrogenase (NADP+) (EC 1.3.1.78) [Arabidopsis thaliana TYRAAT1, TYRAAT2]; arogenate dehydrogenase [NAD(P)+] (EC 1.3.1.79): L-arogenate + NADP+ = L-tyrosine + NADPH + CO2 + H+
   note: NAD+ (ec 1.3.1.79, see R00732); natural substrates
   ids: KEGG R00733; MetaCyc RXN-14476,RXN-5682; SABIO-RK 1096; BRENDA BR48485
- 6'-deoxychalcone synthase (EC 2.3.1.170): 3 malonyl-CoA + 4-coumaroyl-CoA + NADPH + H+ = 4 CoA + isoliquiritigenin + 3 CO2 + NADP+ + H2O
   note: natural substrates
   ids: KEGG R06568; MetaCyc RXN-3142; BRENDA BR48507
- anthocyanin 5-O-glucoside 6'''-O-malonyltransferase (EC 2.3.1.172): malonyl-CoA + pelargonidin 3-O-(6-caffeoyl-beta-D-glucoside) 5-O-beta-D-glucoside = CoA + 4'''-demalonylsalvianin
   note: anthocyanin 5-O-glucoside 6'''-O-malonyltransferase; natural substrates
   ids: KEGG R06799; MetaCyc 2.3.1.172-RXN; BRENDA BR48509
- kaempferol 3-O-galactosyltransferase (EC 2.4.1.234); cyanidin 3-O-galactosyltransferase (EC 2.4.1.294): UDP-alpha-D-galactose + kaempferol = UDP + kaempferol 3-O-beta-D-galactoside
   note: kaempferol 3-O-galactosyltransferase; natural substrates
   ids: KEGG R06808; MetaCyc 2.4.1.234-RXN; SABIO-RK 8912; BRENDA BR48511
- N2-(2-carboxyethyl)arginine synthase (EC 2.5.1.66): D-glyceraldehyde 3-phosphate + L-arginine = N2-(2-carboxyethyl)-L-arginine + phosphate
   note: natural substrates
   ids: KEGG R05465; MetaCyc 2.5.1.66-RXN; BRENDA BR48519
- 2-hydroxyisoflavanone dehydratase (EC 4.2.1.105): 2,4',7-trihydroxyisoflavanone = daidzein + H2O
   note: natural substrates
   ids: KEGG R07317; MetaCyc RXN-3284; SABIO-RK 8492; BRENDA BR48537
- nicotianamine aminotransferase (EC 2.6.1.80): nicotianamine + 2-oxoglutarate = 3''-deamino-3''-oxonicotianamine + L-glutamate
   note: natural substrates
   ids: KEGG R07277; MetaCyc 2.6.1.80-RXN; BRENDA BR48543
- neoxanthin synthase (EC 5.3.99.9): violaxanthin = neoxanthin
   note: natural substrates
   ids: KEGG R06948; MetaCyc RXN1F-155; BRENDA BR48546